Reaction: S-adenosyl-L-homocysteine + Unknown = (S)-S-adenosyl-L-methionine + 2-Oleoyl-1-stearoyl-sn-glycero-3-phosphoglycerol
Not balanced or not checked.
Compounds:
- S-adenosyl-L-homocysteine (MNXM1102167; chebi:57856), C14H20N6O5S, charge 0, SMILES NC1=NC=NC2=C1N=CN2[C@@H]1O[C@H](CSCC[C@H]([NH3+])C(=O)[O-])[C@@H](O)[C@H]1O
- Unknown (MNXM1104963; sabiorkM:7)
- (S)-S-adenosyl-L-methionine (MNXM1363766; chebi:142094), C15H23N6O5S, charge 1, SMILES C[S@@+](CC[C@H]([NH3+])C(=O)[O-])C[C@H]1O[C@@H](N2C=NC3=C2N=CN=C3N)[C@H](O)[C@@H]1O
- 2-Oleoyl-1-stearoyl-sn-glycero-3-phosphoglycerol (MNXM163658; sabiorkM:22777), C42H81O10P, charge 0, SMILES CCCCCCC/C=C\CCCCCCCCC(=O)OC(COC(=O)CCCCCCCCCCCCCCCCC)COP(=O)(O)OCC(O)CO

The same reaction in each source database:
- SABIO-RK: S-Adenosyl-L-methionine + 2-Oleoyl-1-stearoyl-sn-glycero-3-phosphoglycerol = Unknown + S-Adenosyl-L-homocysteine

Names: cyclopropane-fatty-acyl-phospholipid synthase
EC numbers: 2.1.1.79 (cyclopropane-fatty-acyl-phospholipid synthase)
Source identifiers: SABIO-RK 7637
MetaNetX MNXR133399
